# Atrial natriuretic peptide receptor 3 (gene NPR3, UniProt P17342, HMDBP08178, locus 5p14-p13); also called ANP-C, ANPR-C, Atrial natriuretic peptide clearance receptor, Atrial natriuretic peptide receptor type C, NPR-C

Organism: Homo sapiens
Location: Membrane; Single-pass type I membrane protein
General function: Involved in peptide receptor activity, G-protein coupled
Specific function: Receptor for the natriuretic peptide hormones, binding with similar affinities atrial natriuretic peptide NPPA/ANP, brain natriuretic peptide NPPB/BNP, and C-type natriuretic peptide NPPC/CNP. May function as a clearance receptor for NPPA, NPPB and NPPC, regulating their local concentrations and effects. May regulate diuresis, blood pressure and skeletal development. Does not have guanylate cyclase activity
Domains: ANF_receptor (PF01094)

## Associated metabolites
Chloride ion; D-Mannose

## Gene Ontology
Component: cell part; membrane
Function: peptide receptor activity; molecular transducer activity; signal transducer activity; receptor activity; peptide receptor activity, g-protein coupled

## References
PMID 15489334, PMID 17081983, PMID 1660465, PMID 16870210, PMID 2162522, PMID 2169733, PMID 7727388, PMID 11533490